Sorbitol
Mus musculus, Comparative Toxicogenomics Database, MeSH D013012

Sorbitol results in increased expression of mRNA:
- Bola2, Ccnf, Ddb1, Eef1d, Eny2, Ppt1, Rpl18, Tk1 (PMID 35678645)

Sorbitol results in decreased expression of mRNA:
- Ccna1, Cdk1, Chkb, Eif3h, Mrps16, Ube2c (PMID 35678645)

Sorbitol results in increased activity of protein:
- Mapk7 (PMID 11163183)

Sorbitol affects the localization of protein:
- Pten (PMID 16807353)

Sorbitol results in increased phosphorylation of protein:
- Ubxn1 (PMID 15362974)

Interactions in context:
- Sorbitol inhibits the reaction [AQP9 protein results in increased uptake of arsenite] (PMID 19341753)

Effects on cell and tissue processes:
- Sorbitol results in decreased cell population proliferation, in Embryo, Mammalian, Stem Cells, Cells, Cultured (PMID 35678645)
- Sorbitol promotes the reaction [Ethanol results in increased lipid droplet formation], in Hepatocytes, Cell Line (PMID 29630881)
- Sorbitol results in increased lipid droplet formation, in Hepatocytes, Cell Line (PMID 29630881)
- Sorbitol affects mitotic cell cycle process, in Embryo, Mammalian, Stem Cells, Cells, Cultured (PMID 35678645)
- [Sorbitol affects mitotic cell cycle process] which results in increased mitotic G1 phase, in Embryo, Mammalian, Stem Cells, Cells, Cultured (PMID 35678645)
